Relations of Homo sapiens EN1 in Comparative Toxicogenomics Database, through Pathway Commons
Gene-to-gene relations here were derived automatically, often by joining two papers through a shared chemical. They need not mean that one gene acts on the other.

EN1 has its expression controlled by INS [PMID 28628672].
EN1 is affected by 3-isobutyl-1-methyl-7H-xanthine [PMID 28628672]; 4,4'-sulfonyldiphenol [PMID 28628672]; 5-aza-2'-deoxycytidine [PMID 27901495]; Copper [PMID 20971185]; L-ascorbic acid [PMID 27901495]; Mercury [PMID 16823088]; Resveratrol [PMID 20878097, 23557933]; all-trans-retinoic acid [PMID 34742744]; arsenite(3-) [PMID 23974009]; atrazine [PMID 22378314, 25929836]; benzo[a]pyrene [PMID 27901495]; bisphenol F [PMID 28628672]; dexamethasone [PMID 28628672, 34742744]; fulvestrant [PMID 31601247]; indometacin [PMID 28628672]; malathion [PMID 37047231]; nickel atom [PMID 25583101]; paracetamol [PMID 22230336, 26690555]; triclosan [PMID 30510588].